Roles of Vitamin A Metabolism in the Development of Hepatic Insulin Resistance
Roles of Vitamin A Metabolism in the Development of Hepatic Insulin Resistance. Guoxun Chen. ISRN Hepatol. 2013;2013:534972. PMC4890907, F3

The effects of RA on the insulin-regulated Srebp-1c and Pck1 expression levels, the protein levels of SREBP-1c, the expression levels of Raldh1 and Fas, and the fatty acid synthesis and gluconeogenesis in insulin-sensitive (a) and insulin-resistant (b) hepatocytes. Please see the text in this paper for description. Up arrows next to the text indicate induction. The intensified weight of the lines indicates the induction of that part of the pathway.

Automatic matches of the figure's words to Homo sapiens gene names (unchecked): FAS, TG, PCK1
